Ggh (MGI:MGI:1329035)
GO-CAM causal activity model. Organism: Mus musculus.

Annotated activities:
- Ggh has peptidase activity [PMID 9756990]
Other statements:
- Ggh (located in lysosome) [PMID 9756990]